MNXR206173: reaction in the MetaNetX namespace

Reaction: Sanguinine [side 1] = Sanguinine [side 2]
Mass and charge balanced. Transport between compartments.

The same reaction in each source database:
- VMH ODSM_GLTMNte: O-Desmethylgalantamine [cytosol] => O-Desmethylgalantamine [extracellular]
- VMH ODSM_GLTMNtepp: O-Desmethylgalantamine [cytosol] => O-Desmethylgalantamine [periplasm]
- VMH ODSM_GLTMNtex: O-Desmethylgalantamine [extracellular] => O-Desmethylgalantamine [periplasm]
